riboflavin kinase (35K hypothetical, yaaC, UniProt P0AG40)

Organism: Escherichia coli K-12
EC: 2.7.1.26; 2.7.7.2

Reactions catalysed
Riboflavin + Adenosine triphosphate => Adenosine diphosphate + Hydrogen Ion + Flavin Mononucleotide
Flavin Mononucleotide + Hydrogen Ion + Adenosine triphosphate => Pyrophosphate + FAD

Reactions it takes part in
Riboflavin biosynthesis protein RibF => riboflavin kinase